Target: Y5 receptor
Class: G protein-coupled receptor
Family: Neuropeptide Y receptors
Genes: human NPY5R; mouse Npy5r; rat Npy5r

Ligands:
- Endogenous: PYY-(3-36) [Pyy|Pyy] (agonist, full agonist; pKi 8.4; rat; PMID 8824284)
- Endogenous: neuropeptide Y [NPY|Npy|Npy] (agonist, full agonist; pKi 9.3; rat; PMID 8824284)
- Endogenous: neuropeptide Y [NPY|Npy|Npy] (agonist, full agonist; pKi 9.1; human; PMID 8824284)
- Endogenous: pancreatic polypeptide [Ppy] (agonist, full agonist; pKi 6.5; rat; PMID 8824284)
- Endogenous: pancreatic polypeptide [PPY] (agonist, full agonist; pKi 8.0; human; PMID 8824284)
- Endogenous: peptide YY [Pyy|Pyy|PYY] (agonist, full agonist; pKi 9.0; rat; PMID 8824284)
- GR231118 (agonist, full agonist; pKi 6.4; rat; PMID 12890716)
- NPY-(13-36) (pig) (agonist, full agonist; pKi 7.3; human; PMID 8824284)
- NPY-(13-36) (pig) (agonist, full agonist; pKi 7.7; rat; PMID 8824284)
- NPY-(18-36) (human, pig) (agonist, full agonist; pKi 6.7; rat; PMID 8824284)
- NPY-(18-36) (human, pig) (agonist, full agonist; pKi 6.2; human; PMID 8824284)
- NPY-(2-36) (agonist, full agonist; pKi 8.9; human; PMID 8824284)
- NPY-(2-36) (agonist, full agonist; pKi 8.9; rat; PMID 8824284)
- NPY-(3-36) (pig) (agonist, full agonist; pKi 8.0; human; PMID 8824284)
- NPY-(3-36) (pig) (agonist, full agonist; pKi 8.7; rat; PMID 8824284)
- PYY-(13-36) (mouse, rat, pig) (agonist, full agonist; pKi 7.1; human; PMID 8824284)
- PYY-(13-36) (mouse, rat, pig) (agonist, full agonist; pKi 7.1; rat; PMID 8824284)
- PYY-(3-36) [Pyy|Pyy] (agonist, full agonist; pKi 8.0; human; PMID 8824284)
- [125I][PP1-17,Ala31,Aib32]NPY (human) (agonist, full agonist; pKd 8.9; rat; PMID 12890716)
- [125I][cPP(1-7), NPY(19-23), Ala31, Aib32, Gln34]hPP (agonist; pKd 9.2-9.3; rat; PMID 15337369)
- [Ala31,Aib32]NPY (agonist, full agonist; pKi 8.4; rat; PMID 12890716)
- [Ala31,Aib32]NPY (pig) (agonist, full agonist, selective; pIC50 8.2; human; PMID 12069595)
- [Ala31,Aib32]NPY (pig) (agonist, full agonist; pIC50 8.2; rat; PMID 12069595)
- [D-Trp32]NPY (agonist, full agonist; pKi 8.2; rat; PMID 8824284)
- [D-Trp32]NPY (agonist, full agonist; pKi 8.1; human; PMID 8824284)
- [Leu31,Pro34]NPY (pig) (agonist, full agonist; pKi 9.1; human; PMID 8824284)
- [Leu31,Pro34]NPY (pig) (agonist, full agonist; pKi 8.6-9.3; rat; PMID 8824284, 12890716)
- [Leu31,Pro34]PYY (human) (agonist, full agonist; pKi 8.7; rat; PMID 8824284)
- [Leu31,Pro34]PYY (human) (agonist, full agonist; pKi 8.8; human; PMID 8824284)
- [PP1-17,Ala31,Aib32]NPY (human) (agonist, full agonist; pKi 8.8; human; PMID 12890716)
- pancreatic polypeptide [Ppy] (agonist, full agonist; pKi 6.4; human; PMID 8824284)
- pancreatic polypeptide [PPY] (agonist, full agonist; pKi 8.4-9.3; rat; PMID 8824284, 12890716)
- peptide YY [Pyy|Pyy|PYY] (agonist, full agonist; pKi 8.9; human; PMID 8824284)
- CGP 71683A (antagonist; pKi 9.5; rat; PMID 12890716)
- FMS586 (antagonist; pIC50 8.4; human; PMID 16436501)
- JCF 109 (antagonist; pKi 8.3; rat; PMID 12890716)
- L-152,804 (antagonist; pKi 7.5; rat; PMID 10872822)
- L-152,804 (antagonist, selective; pKi 7.6; human; PMID 10872822)

Rank order of potency: neuropeptide Y > peptide YY > pancreatic polypeptide (Human)
Rank order of potency: neuropeptide Y > peptide YY > pancreatic polypeptide (Mouse)
Rank order of potency: neuropeptide Y > peptide YY > pancreatic polypeptide (Pig)
Rank order of potency: neuropeptide Y > peptide YY > pancreatic polypeptide (Rat)